MIR491 (Homo sapiens): relations recorded in Comparative Toxicogenomics Database
This database curates links between chemicals and genes. Its gene-to-gene pairs are inferred by rule, often only because both genes are linked to the same chemical, so the cited papers may not show a direct effect.

MIR491 changes the state of RELA [PMID 24680928].
MIR491 controls consumption of raloxifene hydrochloride [PMID 24399855].
MIR491 controls expression of CDH1 [PMID 24680928]; IL6 [PMID 25196641]; MMP2 [PMID 24680928]; MMP9 [PMID 24680928]; SMAD3 [PMID 25196641, 25304214]; SNAI1 [PMID 24680928, 25304214]; SNAI2 [PMID 24680928]; VEGFA [PMID 25196641]; VIM [PMID 24680928].
MIR491 is affected by Arsenic Trioxide [PMID 24680928, 25196641, 25304214]; Resveratrol [PMID 25605016]; S-Adenosyl-L-methionine [PMID 24680928]; paraquat [PMID 25314302]; progesterone [PMID 22950660]; quercetin [PMID 25896587]; sporidesmin A [PMID 28193462].